A biochemical reaction

[Equation]
3-Hydroxybutanoyl-CoA + NADP+ <=> Acetoacetyl-CoA + NADPH + H+

[Compounds]
- NADPH (C00005, C21H30N7O17P3)
- NADP+ (C00006, C21H29N7O17P3)
- H+ (C00080, H)
- Acetoacetyl-CoA (C00332, C25H40N7O18P3S)
- 3-Hydroxybutanoyl-CoA (C05116, C25H42N7O18P3S)

[Substrate-product pairs]
- NADPH / NADP+ (RC00001)
- Acetoacetyl-CoA / 3-Hydroxybutanoyl-CoA (RC00117)

The reaction described above: (S)-3-hydroxybutanoyl-CoA:NADP+ oxidoreductase
KEGG reaction R05576

[Enzymes]
- 3-hydroxybutyryl-CoA dehydrogenase (EC 1.1.1.157)

[Orthologs]
- 3-hydroxybutyryl-CoA dehydrogenase (paaH, hbd, K00074): Arabidopsis AT3G15290; E. coli paaH
